A KEGG ortholog group

[Pathways]
- Homologous recombination (map03440)

[Functional classification]
- KEGG Orthology (KO) > Brite Hierarchies > Protein families: genetic information processing > DNA repair and recombination proteins
- DNA repair and recombination proteins > Prokaryotic type > TLS (translesion DNA synthesis) factors > Other SOS response factors

The ortholog described above: regulatory protein
KEGG ortholog K03565
Symbol: recX

[Genes in model organisms]
- Escherichia coli K-12 MG1655: recX
- Bacillus subtilis subsp. subtilis 168: recX
- Mycobacterium tuberculosis H37Rv: recX
- Pseudomonas aeruginosa PAO1: PA3616

[Cross-references]
- COG: COG2137

[References]
- Stohl EA et al. Escherichia coli RecX inhibits RecA recombinase and coprotease activities in vitro and in vivo. J Biol Chem 278:2278-85 (2003) doi:10.1074/jbc.M210496200
